# chorismate lyase
EC 4.1.3.40
Class: Lyases > Carbon-carbon lyases > Oxo-acid-lyases
Systematic name: chorismate pyruvate-lyase (4-hydroxybenzoate-forming)
Also called: CL; CPL; UbiC

Reaction:
  chorismate = 4-hydroxybenzoate + pyruvate

Reactions in KEGG:
  4-Hydroxybenzoate + Pyruvate <=> Chorismate (R01302)

Substrates:
  chorismate

Products:
  4-hydroxybenzoate; pyruvate

Pathways:
  Ubiquinone and other terpenoid-quinone biosynthesis (map00130)
  Metabolic pathways (map01100)
  Biosynthesis of secondary metabolites (map01110)

Comment:
  This enzyme catalyses the first step in the biosynthesis of ubiquinone in Escherichia coli and other Gram-negative bacteria [1]. The yeast Saccharomyces cerevisiae can synthesize ubiquinone from either chorismate or tyrosine [3].

Orthologs:
  chorismate lyase / 3-hydroxybenzoate synthase (xanB2, K18240)
  chorismate lyase (ubiC, K03181): E. coli ubiC

History:
  EC 4.1.3.40 created 2007

References:
  Nichols BP and Green JM. Cloning and sequencing of Escherichia coli ubiC and purification of chorismate lyase. J Bacteriol 174:5309-16 (1992) PMID:1644758
  Siebert M et al. Formation of 4-hydroxybenzoate in Escherichia coli: characterization of the ubiC gene and its encoded enzyme chorismate pyruvate-lyase. Microbiology 140 ( Pt 4):897-904 (1994) PMID:8012607
  Meganathan R. Ubiquinone biosynthesis in microorganisms. FEMS Microbiol Lett 203:131-9 (2001) PMID:11583838
